CDC14B
Organism: Homo sapiens
Identifier: O60729
Protein name: Dual specificity protein phosphatase CDC14B

Regulation collected from pathway and interaction resources:
- AR (Androgen receptor) regulates transcription of CDC14B [HTRIdb; PMID 20610535]
- STAT1 (Signal transducer and activator of transcription 1-alpha/beta) regulates transcription of CDC14B [HOCOMOCO, PAZAR, DoRothEA confidence C; PMID 17558387]
- hsa-miR-15a-5p targets the mRNA of CDC14B [miRecords; PMID 18362358]
- hsa-miR-16 targets the mRNA of CDC14B [miRecords; PMID 18362358]

Intercellular roles and location: intracellular, transmembrane, transmembrane predicted